Organism: Portulaca grandiflora (Rose moss)

Member: 4,5-DOPA dioxygenase extradiol, gene DODA, UniProt Q7XA48, EC 1.13.11.29
  L-dopa + O2 = 4-(L-alanin-3-yl)-2-hydroxy-cis,cis-muconate 6-semialdehyde + H(+) [RHEA:21220] PMID:14730069
  Cofactors: Zn(2+), Fe(2+)
  Location: Cytoplasm
  Function: Opens the cyclic ring of dihydroxy-phenylalanine (DOPA) between carbons 4 and 5, thus producing an unstable seco-DOPA that rearranges nonenzymatically to betalamic acid.

Pathway: betalain biosynthesis (pigment biosynthesis) in Portulaca grandiflora (Rose moss).
